Organism: Homo sapiens

Subunits:
Plexin-A2 (PLXNA2, UniProt O75051). Coreceptor for SEMA3A and SEMA6A. Necessary for signaling by SEMA6A and class 3 semaphorins and subsequent remodeling of the cytoskeleton. Plays a role in axon guidance, invasive growth and cell migration. Class 3 semaphorins bind to a complex composed of a neuropilin and a plexin. The plexin modulates the affinity of the complex for specific semaphorins, and its cytoplasmic domain is required for the activation of down-stream signaling events in the cytoplasm (By similarity).
Ran-binding protein 9 (RANBP9, UniProt Q96S59). May act as an adapter protein to couple membrane receptors to intracellular signaling pathways. May be involved in signaling of ITGB2/LFA-1 and other integrins. Enhances HGF-MET signaling by recruiting Sos and activating the Ras pathway. Involved in activation of androgen and glucocorticoid receptor in the presence of their cognate hormones. Stabilizes TP73 isoform Alpha, probably by inhibiting its ubiquitination, and increases its proapoptotic activity. Inhibits the kinase activity of DYRK1A and DYRK1B. Inhibits FMR1 binding to RNA

Enzyme or complex: PLXNA2-RANBPM complex